Deoxypodophyllotoxin (cpd07442) in ModelSEED biochemistry

formula C22H22O7, charge 0, mass 398.0; SMILES COc1cc([C@@H]2c3cc4c(cc3C[C@H]3COC(=O)[C@@H]32)OCO4)cc(OC)c1OC; InChIKey ZGLXUQQMLLIKAN-SVIJTADQSA-N

Synonyms: (-)-Anthricin; (-)-Desoxypodophyllotoxin; (-)-deoxypodophyllotoxin; (10R,11R,15R)-10-(3,4,5-trimethoxyphenyl)-4,6,13-trioxatetracyclo[7.7.0.03,7,011,15]hexadeca-1(9),2,7-trien-12-one; (5R,5aR,8aR)-5-(3,4,5-trimethoxyphenyl)-5,8,8a,9-tetrahydro-2H-furo[3',4':6,7]naphtho[2,3-d][1,3]dioxol-6(5aH)-one; 4-Deoxypodophyllotoxin; Anthricin; Desoxypodophyllotoxin

KEGG C10556; MetaCyc CPD-8958; ChEBI 4429

Formed in:
- O2 + 2-Oxoglutarate + Dihydroanhydropodorhizol => H2O + CO2 + Succinate + Deoxypodophyllotoxin (rxn41267, EC 1.14.20.8)
Consumed in:
- NADPH + O2 + H+ + Deoxypodophyllotoxin => H2O + NADP + beta-peltatin (rxn25113, EC 1.14.13.-)
- NADPH + O2 + H+ + Deoxypodophyllotoxin => H2O + NADP + Podophyllotoxin (rxn25115, EC 1.14.-.-)
- O2 + Deoxypodophyllotoxin + Reduced flavin <=> H2O + H+ + Flavin + (-)-epipodophyllotoxin (rxn44130)
- O2 + Deoxypodophyllotoxin + Reduced flavin <=> H2O + H+ + Flavin + beta-peltatin (rxn46660)
- O2 + Deoxypodophyllotoxin + 2 Reduced flavin <=> H2O + 2 H+ + Methanol + 4'-Demethyldeoxypodophyllotoxin + 2 Flavin (rxn47365, EC 1.14.13.M16)
- O2 + Deoxypodophyllotoxin + reduced [NADPH--hemoprotein reductase] <=> H2O + Formaldehyde + H+ + 4'-Demethyldeoxypodophyllotoxin + oxidized [NADPH--hemoprotein reductase] (rxn55895)
- O2 + Deoxypodophyllotoxin + Reduced flavin <=> H2O + Formaldehyde + H+ + 4'-Demethyldeoxypodophyllotoxin + Flavin (rxn60205)